Organism: Caldicellulosiruptor saccharolyticus (strain ATCC 43494 / DSM 8903 / Tp8T 6331)

Sub-pathway: GMP from XMP (L-Gln route)
Step 1 of 1: GMP synthase [glutamine-hydrolyzing], gene guaA (Csac_1978), UniProt A4XKX8, EC 6.3.5.2
  XMP + L-glutamine + ATP + H2O = GMP + L-glutamate + AMP + diphosphate + 2 H(+) [RHEA:11680]
  Evidence for the pathway: by sequence model

Pathway: GMP biosynthesis (purine metabolism) in Caldicellulosiruptor saccharolyticus (strain ATCC 43494 / DSM 8903 / Tp8T 6331).
